A human disease entry

Drugs:
* Pentoxifylline

This disease is Chronic arterial occlusive disease.
KEGG disease H01629
Category: Cardiovascular disease

Chronic arterial occlusive disease is a highly prevalent peripheral vascular disorder. This disease is caused by arteriosclerosis obliterans (ASO), thromboangiitis obliterans (Buerger's disease), primary arterial thrombosis, embolism and so on. Of these, ASO is the most frequently encountered. Although differing clinically and pathologically, these diseases are similar in that they cause ischemia of tissues. The symptoms of chronic occlusive arterial disease result from impairment of blood flow to the extremities. Intermittent claudication is the commonest and usually the earliest symptom.

Subgroups:
* Arteriosclerosis obliterans
* Buerger disease

Classification:
* Human diseases in ICD-11 classification > 11 Diseases of the circulatory system > Diseases of arteries or arterioles > Chronic arterial occlusive disease > BD40  Atherosclerotic chronic arterial occlusive disease
* Human diseases in ICD-11 classification > 11 Diseases of the circulatory system > Diseases of arteries or arterioles > Chronic arterial occlusive disease > BD41  Non-atherosclerotic chronic arterial occlusive disease
* Human diseases in ICD-11 classification > 11 Diseases of the circulatory system > Diseases of arteries or arterioles > Chronic arterial occlusive disease > BD42  Raynaud phenomenon

Comment:
* See also H01625 Buerger's disease and H01626 Arteriosclerosis obliterans.

Cross-references:
* ICD-11: BD40 BD41 BD42
* MeSH: D001157

References:
* JUERGENS JL. Chronic occlusive arterial disease of the extremities. Circulation 27:964-9 (1963) doi:10.1161/01.CIR.27.5.964
* Idei N et al. Vascular function and circulating progenitor cells in thromboangitis obliterans (Buerger's disease) and atherosclerosis obliterans. Hypertension 57:70-8 (2011) doi:10.1161/HYPERTENSIONAHA.110.163683
* Lievre M et al. Oral Beraprost sodium, a prostaglandin I(2) analogue, for intermittent claudication: a double-blind, randomized, multicenter controlled trial. Beraprost et Claudication Intermittente (BERCI) Research Group. Circulation 102:426-31 (2000) PMID:10908215 [drug]
